Transferred to 2.5.1.51
EC 4.2.99.14
Class: Lyases > Carbon-oxygen lyases > Other carbon-oxygen lyases

Comment:
  Transferred entry: beta-pyrazolylalanine synthase (acetylserine). Now EC 2.5.1.51, beta-pyrazolylalanine synthase

History:
  EC 4.2.99.14 created 1989 (EC 4.2.99.17 incorporated 1992), deleted 2002
